CAT
Organism: Homo sapiens

Complexes listed under this subunit:
1. Catalase complex: CAT x4 [ComplexPortal, PDB; PMID 19479899, 28384098, 21904028, 14755292, 10656833, 18379038; PDB:8sgv, PDB:8hid, PDB:1qqw, PDB:8wzj, PDB:7p8w, PDB:1dgf, PDB:8el9, PDB:1dgh]